# xcaazzz (PW012937)

Organism: Homo sapiens
Category: Metabolic

## Proteins
14-3-3 protein epsilon (YWHAE, P62258); 5'-nucleotidase (NT5E, P21589); Farnesyl pyrophosphate synthase (FDPS, P14324); Solute carrier family 12 member 3 (SLC12A3, P55017)

## Compounds and other labels in the diagram
1-Methylhistidine; Alendronic acid; Chlorothiazide; Magnesium